Compound: alpha-D-Gal-(1->3)-(alpha-L-Fuc-(1->2))-beta-D-Gal-(1->3)-alpha-D-GalNAc-(1->3)-alpha-D-GalNAc-diphospho-ditrans,octacis-undecaprenol
KEGG compound C20626

## Properties
  Formula: C89H148N2O31P2
  Exact mass: 1802.9541
  Mol weight: 1804.07

## Reactions
  UDP-alpha-D-galactose + alpha-L-Fuc-(1->2)-beta-D-Gal-(1->3)-alpha-D-GalNAc-(1->3)-alpha-D-GalNAc-diphospho-ditrans,octacis-undecaprenol <=> UDP + alpha-D-Gal-(1->3)-(alpha-L-Fuc-(1->2))-beta-D-Gal-(1->3)-alpha-D-GalNAc-(1->3)-alpha-D-GalNAc-diphospho-ditrans,octacis-undecaprenol (R10440, EC 2.4.1.309)

## Classification
  Lipids > PR  Prenol lipids > PR03 Polyprenols > PR0303 Bactoprenol diphosphates

## Cross-references
  PubChem: 172232350
